6-methylsulfinylhexyl isothiocyanate
Mus musculus, Comparative Toxicogenomics Database, MeSH C111984

6-methylsulfinylhexyl isothiocyanate results in increased expression of protein:
- Abcc1, Abcc2, Gclc, Gclm, Gsta1, Nfe2l2 (PMID 21382770)

Interactions in context:
- NFE2L2 results in increased susceptibility to 6-methylsulfinylhexyl isothiocyanate (PMID 21382770)
